Reaction: H2O + Lys-Phe-Gly <-> Lysine + Phe-Gly (SABIO-RK)

Lactococcus lactis subsp. cremoris: membrane alanyl aminopeptidase (EC 3.4.11.2), pepN (P0C2T8). Source: A study of the substrate specificity of aminopeptidase N from Lactococcus lactis subsp. cremoris Wg2 (PMID 8579823).
  - H2O + Lys-Phe-Gly => Phe-Gly + Lysine; recombinant; pH 7.2, 36 °C; concentration(Lys-Phe-Gly) 0 to 0.001 M, concentration(unknown compound) 6.667e-09 katal l^-1, Km(Lys-Phe-Gly) 0.00029 M